Uncharacterized methyltransferase WBSCR22 (gene WBSCR22, UniProt O43709, HMDBP12007); also called Williams-Beuren syndrome chromosomal region 22 protein

Organism: Homo sapiens
EC: 2.1.1.-
Specific function: Methyltransferase that may act on DNA.
Domains: WBS_methylT (PF12589)

Reactions
reaction R01159 (experimental data)
reaction R02671 (experimental data)
reaction R02912 (experimental data)
reaction R03943 (experimental data)
reaction R03955 (experimental data)
reaction R04939 (experimental data)
reaction R05657 (experimental data)
reaction R09177 (experimental data)
reaction R09180 (experimental data)

Associated metabolites
L-Histidine; S-Adenosylmethionine; 3-Methylhistidine; S-Adenosylhomocysteine; 3-Hydroxyanthranilic acid; 3-Methoxyanthranilate; Serotonin; 5-Methyltetrahydrofolic acid; 5-Methoxytryptamine; Tetrahydrofolic acid; N-Methyltyramine; Hordenine; Xanthurenic acid; 8-Methoxykynurenate; Se-Adenosylselenomethionine; Se-Adenosylselenohomocysteine; 1-Hydroxyphenanthrene; 1-Methoxyphenanthrene; 1-Hydroxypyrene; 1-Methoxypyrene; 1-Hydroxy-6-methoxypyrene; 1,6-Dimethoxypyrene

Pathways
Histidine metabolism (map00340); Tyrosine metabolism (map00350)

Gene Ontology
Cellular component: nucleus
Molecular function: methyltransferase activity